Ccr7 (MGI:MGI:103011)
GO-CAM causal activity model. Organism: Mus musculus.

Annotated activities:
- Ccr7 has C-C chemokine receptor activity [mutant phenotype: PMID 10520991]
- Ccr7 acts causally upstream of or within immune response [mutant phenotype: PMID 10520991]
- Ccr7 acts causally upstream of or within chemotaxis [mutant phenotype: PMID 10520991]
- Ccr7 acts causally upstream of or within homeostasis of number of cells [mutant phenotype: PMID 24069263]
Other statements:
- Ccr7 (located in cell surface) [direct assay: PMID 23620790]
- Ccr7 (located in external side of plasma membrane (part of T cell; part of spleen)) [direct assay: PMID 19008373]